Sp3: innate immunity interactions
Curated in InnateDB. Organism: Mus musculus.

Dmc1 interacts with Sp3 (physical association; Dmc1 dna). chromatin immunoprecipitation assay, fibroblast, embryonic fibroblast cell line, PMID 21085687
Fgf10 interacts with Sp3 (physical association; Fgf10 dna). chromatin immunoprecipitation assay, mesenchymal cell, lung, PMID 23558680
Fgl2 interacts with Sp3 (physical association; Fgl2 dna). unspecified method, PMID 12752447; electrophoretic mobility supershift assay, macrophage, ascites, PMID 16709865
MET interacts with Sp3 (physical association; MET dna). electrophoretic mobility supershift assay, epithelial cell, renal medulla, PMID 12569082
Mina interacts with Sp3 (physical association; Mina dna). chromatin immunoprecipitation assay, T cell, T-cell lymphoma cell, PMID 24324617
Paqr6 interacts with Sp3 (physical association; Paqr6 dna). chromatin immunoprecipitation assay, fibroblast, embryonic fibroblast cell line, PMID 21085687
SOCS1 physically interacts with Sp3 (physical interaction; SOCS1 dna). electrophoretic mobility supershift assay, macrophage, ascites, PMID 15545275
Sp3 interacts with Cd40 (physical association; Cd40 dna). electrophoretic mobility supershift assay, macrophage, ascites, PMID 11751910; unspecified method, PMID 11751910
Sp3 interacts with Csnk2a1 (physical association). coimmunoprecipitation, macrophage, ascites, PMID 18793716
Sp3 interacts with Csnk2a2 (physical association). coimmunoprecipitation, macrophage, ascites, PMID 18793716
Sp3 interacts with Rims3 (physical association; Rims3 dna). chromatin immunoprecipitation assay, fibroblast, embryonic fibroblast cell line, PMID 21085687
Sp3 interacts with Tnfrsf4 (physical association; Tnfrsf4 dna). electrophoretic mobility supershift assay, T cell, T-cell lymphoma cell, PMID 17641042